EC 3.2.1.37: xylan 1,4-beta-xylosidase (BRENDA) (part 2 of 11)
Reaction: Hydrolysis of (1->4)-beta-D-xylans, to remove successive D-xylose residues from the non-reducing termini

Protein in Thermoanaerobacterium saccharolyticum: studied in [Lee 1993, Vocadlo 2002a, Vocadlo 2002b, Yang 2004]; A2ICH1 [Shao 2011]
Reaction and mechanism in Thermoanaerobacterium saccharolyticum: (Xylbeta(1-4))x + H2O = beta-D-xylopyranose + (Xylbeta(1-4))x-1 (mechanism) [Vocadlo 2002a, Yang 2004]; (Xylbeta(1-4))x + H2O = beta-D-xylopyranose + (Xylbeta(1-4))x-1 (kinetics) [Vocadlo 2002b]
Natural substrates and products in Thermoanaerobacterium saccharolyticum: xylo-oligosaccharides + H2O -> beta-D-xylose + ? [Lee 1993]; xylobiose + H2O -> beta-D-xylose + D-xylose [Lee 1993]
Substrates and products in Thermoanaerobacterium saccharolyticum: o-nitrophenyl beta-D-xylopyranoside + H2O -> o-nitrophenol + beta-D-xylopyranose [Lee 1993]; p-nitrophenyl beta-D-xylopyranoside + H2O -> p-nitrophenol + beta-D-xylopyranose (high specificity, transxylosylation activity) [Lee 1993]; xylopentaose + H2O -> beta-D-xylose + ? [Lee 1993]; xylotetraose + H2O -> xylotriose + beta-D-xylose [Lee 1993]; xylotriose + H2O -> beta-D-xylose + xylobiose [Lee 1993]; 2,4-dinitrophenyl 2-deoxy-2-fluoro-beta-D-xyloside + H2O -> 2,4-dinitrophenol + 2-deoxy-2-fluoro-beta-D-xylose [Vocadlo 2002a]; 2,5-dinitrophenyl-beta-D-xylopyranoside + H2O -> 2,5-dinitrophenol + D-xylopyranose [Vocadlo 2002a, Vocadlo 2002b]; 2-nitrophenyl beta-D-xylopyranoside + H2O -> 2-nitrophenol + beta-D-xylopyranose [Vocadlo 2002a]; 3,4-dimethylphenyl-beta-D-xylopyranoside + H2O -> 3,4-dimethylphenol + beta-D-xylopyranose [Vocadlo 2002a]; 3,4-dinitrophenyl beta-D-xylopyranoside + H2O -> 3,4-dinitrophenol + beta-D-xylopyranose [Vocadlo 2002a, Vocadlo 2002b]; 3,5-dichlorophenyl-beta-D-xylopyranoside + H2O -> 3,5-dichlorophenol + beta-D-xylopyranose [Vocadlo 2002a]; 3-chlorophenyl-beta-D-xylopyranoside + H2O -> 3-chlorophenol + beta-D-xylopyranose [Vocadlo 2002a]; 4-bromophenyl-beta-D-xylopyranoside + H2O -> 4-bromophenol + beta-D-xylopyranose [Vocadlo 2002a]; 4-nitrophenyl alpha-D-xylopyranoside + H2O -> 4-nitrophenol + D-xylopyranose [Vocadlo 2002a]; 4-nitrophenyl beta-D-glucopyranoside + H2O -> 4-nitrophenol + D-glucopyranose [Vocadlo 2002a]; o-N-acetylamino-phenyl-beta-D-xylopyranoside + H2O -> o-N-acetylamino-phenol + beta-D-xylopyranose [Vocadlo 2002a]; o-nitrophenyl-beta-D-xylopyranoside + H2O -> o-nitrophenol + beta-D-xylopyranose [Vocadlo 2002a, Vocadlo 2002b]; p-methoxyphenyl-beta-D-xylopyranoside + H2O -> p-methoxyphenol + beta-D-xylopyranose [Vocadlo 2002a]; p-nitrophenyl-alpha-D-arabinoside + H2O -> p-nitrophenol + alpha-D-arabinose [Vocadlo 2002a]; p-nitrophenyl-beta-D-fucoside + H2O -> p-nitrophenol + beta-D-fucose [Vocadlo 2002a]; p-nitrophenyl-beta-D-xylopyranoside + H2O -> p-nitrophenol + beta-D-xylopyranose [Vocadlo 2002a, Vocadlo 2002b]; phenyl-beta-D-xylopyranoside + H2O -> phenol + beta-D-xylopyranose [Vocadlo 2002a]; m-nitrophenyl-beta-D-xylopyranoside + H2O -> m-nitrophenol + beta-D-xylopyranose [Vocadlo 2002b]; 4-nitrophenyl beta-D-xylopyranoside + H2O -> 4-nitrophenol + beta-D-xylose [Shao 2011]; enzyme produces beta-xylose from beta-xylopyranosides while retaining the anomeric configuration of the xylose in the substrate. Enzyme shows transglycosylation activities in the presence of alcohols as acceptors. No substrate: 4-nitrophenyl-alpha-L-arabinofuranoside, 4-nitrophenyl-alpha-D-xylopyranoside, 4-nitrophenyl-alpha-D-glucopyranoside, and 4-nitrophenyl-beta-D-glucopyranoside, oat spelt xylan, birch wood xylan, or carboxymethyl cellulose [Shao 2011]
Substrates and products in Thermoanaerobacterium saccharolyticum: xylobiose + H2O -> 2 beta-D-xylose [Shao 2011]; xylotriose + 2 H2O -> 3 beta-D-xylose [Shao 2011]
Inhibitors (-) in Thermoanaerobacterium saccharolyticum: benzyl 1-thio-beta-D-xylopyranoside [Vocadlo 2002b]; D-xylose [Vocadlo 2002b]; N-bromoacetyl-beta-D-xylopyranosylamine (pseudo-first-order inactivation) [Vocadlo 2002b]; EDTA is not inhibitory up to 10 mM [Shao 2011]; xylose (not inhibitory up to 70 mM, 70% of its activity is retained in the presence of 200 mM xylose) [Shao 2011]
Ki in Thermoanaerobacterium saccharolyticum: 5.3 mM for benzyl 1-thio-beta-D-xylopyranoside (pH 5.5, 37°C) [Vocadlo 2002b]; 20 mM for D-xylose (pH 5.5, 37°C) [Vocadlo 2002b]
KM in Thermoanaerobacterium saccharolyticum: 0.0099 mM for 3,4-dinitrophenyl-beta-D-xylopyranoside (pH 5.5, 37°C) [Vocadlo 2002a]; 0.011 mM for 2,5-dinitrophenyl-beta-D-xylopyranoside (pH 5.5, 37°C) [Vocadlo 2002a, Vocadlo 2002b]; 0.035 mM for 3,5-dichlorophenyl-beta-D-xylopyranoside (pH 5.5, 37°C) [Vocadlo 2002a]; 0.036 mM for p-nitrophenyl-beta-D-xylopyranoside (pH 5.5, 37°C) [Vocadlo 2002a, Vocadlo 2002b]; 0.046 mM for o-nitrophenyl-beta-D-xylopyranoside (pH 5.5, 37°C) [Vocadlo 2002a, Vocadlo 2002b]; 0.049 mM for 2,5-dinitrophenyl-beta-D-xylopyranoside (pH 5.5, 37°C, presence of 20 mM dithiothreitol) [Vocadlo 2002a]; 0.057 mM for 2,5-dinitrophenyl-beta-D-xylopyranoside (pH 5.5, 37°C, presence of 62 mM dithiothreitol) [Vocadlo 2002a]; 0.146 mM for 2,5-dinitrophenyl-beta-D-xylopyranoside (pH 5.5, 37°C, presence of 169 mM dithiothreitol) [Vocadlo 2002a]; 0.15 mM for 2-nitrophenyl-beta-D-xylopyranoside (pH 5.5, 37°C) [Vocadlo 2002a]; 0.22 mM for p-methoxyphenyl-beta-D-xylopyranoside (pH 5.5, 37°C) [Vocadlo 2002a]; 0.29 mM for 3-clorophenyl-beta-D-xylopyranoside (pH 5.5, 37°C) [Vocadlo 2002a]; 0.34 mM for 4-bromophenyl-beta-D-xylopyranoside (pH 5.5, 37°C) [Vocadlo 2002a]; 1.9 mM for phenyl-beta-D-xylopyranoside (pH 5.5, 37°C) [Vocadlo 2002a]; 2.5 mM for 3,4-dimethylphenyl-beta-D-xylopyranoside (pH 5.5, 37°C) [Vocadlo 2002a]; 3 mM for p-nitrophenyl-alpha-D-xylopyranoside (pH 5.5, 37°C) [Vocadlo 2002a]; 7.4 mM for p-nitrophenyl-beta-D-glucopyranoside (pH 5.5, 37°C) [Vocadlo 2002a]; 8 mM for (2-N-acetylamino)phenyl-beta-D-xylopyranoside (pH 5.5, 37°C) [Vocadlo 2002a]; 17 mM for p-nitrophenyl-beta-D-fucoside (pH 5.5, 37°C) [Vocadlo 2002a]; 0.01 mM for 2,5-dinitrophenyl-beta-D-xylopyranoside (pH 5.5, 37°C) [Vocadlo 2002b]; 0.01 mM for 3,4-dinitrophenyl-beta-D-xylopyranoside (pH 5.5, 37°C) [Vocadlo 2002b]; 0.014 mM for 3,4-dinitrophenyl-beta-D-xylopyranoside (pH 5.5, 37°C) [Vocadlo 2002b]; 0.08 mM for o-nitrophenyl-beta-D-xylopyranoside (pH 5.5, 37°C) [Vocadlo 2002b]; 0.14 mM for p-nitrophenyl-beta-D-xylopyranoside (pH 5.5, 37°C) [Vocadlo 2002b]; 0.15 mM for m-nitrophenyl-beta-D-xylopyranoside (pH 5.5, 37°C) [Vocadlo 2002b]; 4.9 mM for m-nitrophenyl-beta-D-xylopyranoside (pH 5.5, 37°C) [Vocadlo 2002b]; 28 mM for 4-nitrophenyl-beta-D-xylopyranoside (pH 6.0, 65°C) [Shao 2011]
kcat in Thermoanaerobacterium saccharolyticum: 4 s-1 for p-nitrophenyl-beta-D-xylopyranoside (pH 5.5, 37°C) [Vocadlo 2002b]; 189.3 s-1 for 4-nitrophenyl-beta-D-xylopyranoside (pH 6.0, 65°C) [Shao 2011]
Specific activity in Thermoanaerobacterium saccharolyticum: 5.53 µmol/min/mg [Lee 1993]; 45.8 µmol/min/mg (pH 6.0, 65°C) [Shao 2011]
Post-translational modification in Thermoanaerobacterium saccharolyticum: glycoprotein (6% carbohydrate content) [Shao 2011]; no glycoprotein [Shao 2011]
Variants in Thermoanaerobacterium saccharolyticum: E160A (E160 is the acid-base catalyst) [Vocadlo 2002b]; with use of vector pHsh, expression of XylC increases approximately 4fold when a loop within the translational initiation region in the mRNA is removed by site-directed mutagenesis. The increased expression of xylCm is due to removal of a stem-loop structure without a change of the amino acid sequence of the heterologously expressed enzyme [Shao 2011]
Subunits in Thermoanaerobacterium saccharolyticum: monomer (1 * 55000, SDS-PAGE) [Lee 1993]; x * 59700, protein with C-terminal His-tag, mass spectrometry [Vocadlo 2002b]; tetramer (crystallization data) [Yang 2004]; x * 78000, SDS-PAGE [Shao 2011]; x * 86000, SDS-PAGE [Shao 2011]
Molecular weight in Thermoanaerobacterium saccharolyticum: 55000 Da (SDS-PAGE, calculation from sequence of cDNA) [Lee 1993]; 59700 Da (x * 59700, protein with C-terminal His-tag, mass spectrometry) [Vocadlo 2002b]; 200000 Da (gel filtration) [Yang 2004]; 78000 Da (x * 78000, SDS-PAGE) [Shao 2011]; 86000 Da (x * 86000, SDS-PAGE) [Shao 2011]; 112000 Da (PAGE) [Shao 2011]; 122000 Da (gel filtration) [Shao 2011]; 165000 Da (PAGE) [Shao 2011]; 210000 Da (gel filtration) [Shao 2011]
pH optimum in Thermoanaerobacterium saccharolyticum: 5.5 [Lee 1993]; 6 [Shao 2011]
pH range in Thermoanaerobacterium saccharolyticum: 5-6.6 (high activity within) [Lee 1993]
Temperature optimum in Thermoanaerobacterium saccharolyticum: 70 °C [Lee 1993]; 65 °C [Shao 2011]
pI in Thermoanaerobacterium saccharolyticum: 4.4 (isoelectric focusing) [Shao 2011]; 4.5 (isoelectric focusing) [Shao 2011]
pH stability in Thermoanaerobacterium saccharolyticum: 6-8 (stable within) [Shao 2011]
Thermal stability in Thermoanaerobacterium saccharolyticum: 65 °C (stable up to, loss of activity at 85°C) [Lee 1993]; 67 °C (half-life 1 h) [Shao 2011]
Crystal structure in Thermoanaerobacterium saccharolyticum: both D-xylose-bound enzyme and a covalent 2-deoxy-2-fluoro-alpha-D-xylosyl-enzyme intermediate complex [Yang 2004]
Cloning in Thermoanaerobacterium saccharolyticum: expression in Escherichia coli [Lee 1993]
Purification in Thermoanaerobacterium saccharolyticum: to homogeneity by heat treatment and 2step chromatography techniques [Lee 1993]
Names used in Thermoanaerobacterium saccharolyticum: XYLA [Shao 2011]; XylC [Shao 2011]

Protein in Trichoderma reesei: studied in [Poutanen 1988, Lappalainen 1986, Golubev 2000, Rojas 2005, Rasmussen 2006, Semenova 2009]; QM 9414 [Gomez 2001]; bxl1 (Q92458) [Sorensen 2007]
Reaction and mechanism in Trichoderma reesei: (Xylbeta(1-4))x + H2O = beta-D-xylopyranose + (Xylbeta(1-4))x-1 (ordered bi-bi mechanism, kinetics) [Gomez 2001]; (Xylbeta(1-4))x + H2O = beta-D-xylopyranose + (Xylbeta(1-4))x-1 (active site residues are D264 and E464) [Rasmussen 2006]
Natural substrates and products in Trichoderma reesei: xylan + H2O -> beta-D-xylose + ? [Poutanen 1988]; xylo-oligosaccharides + H2O -> beta-D-xylose + ? [Poutanen 1988]; xylan + H2O -> beta-D-xylose + ? (low activity) [Lappalainen 1986]; xylobiose + H2O -> beta-D-xylose + D-xylose [Lappalainen 1986]
Substrates and products in Trichoderma reesei: p-nitrophenyl alpha-L-arabinofuranoside + H2O -> p-nitrophenol + alpha-L-arabinofuranose (low affinity, 70% activity of that for p-nitrophenyl beta-D-xylopyranose) [Poutanen 1988]; p-nitrophenyl beta-D-xylopyranoside + H2O -> p-nitrophenol + beta-D-xylopyranose [Poutanen 1988]; p-nitrophenyl beta-D-xyloside + H2O -> p-nitrophenol + beta-D-xylose [Lappalainen 1986]; 4-methylumbelliferyl-beta-D-xylopyranoside + H2O -> 4-methylumbelliferone + beta-D-xylopyranose [Gomez 2001]; 4-nitrophenyl beta-D-xylopyranoside + H2O -> 4-nitrophenol + beta-D-xylopyranose [Gomez 2001, Semenova 2009]; xylobiose + H2O -> 2 D-xylose (best substrate) [Gomez 2001]; 4-nitrophenyl alpha-L-arabinofuranoside + H2O -> 4-nitrophenol + alpha-L-arabinofuranose [Rojas 2005, Semenova 2009]; 4-nitrophenyl beta-D-xylopyranoside + H2O -> 4-nitrophenol + beta-D-xylose [Rojas 2005, Rasmussen 2006]; the enzyme hydrolyses glycosidic linkages of beta-1,4-xylooligosaccharides, but is also active with 4-nitrophenyl-alpha-L-arabinofuranoside [Rojas 2005]; vinasse + H2O -> D-xylose + ? (product: hydrolysis by an enzyme cocktail containing a 20%:20%:20%:40% mixture and a 25%:25%:25%:25% mixture, respectively, of the GH43 alpha-L-arabinofuranosidase from Humicola insolens, the GH51 alpha-L-arabinofuranosidase from M. giganteus, a GH10 endo-1,4-beta-xylanase from H. insolens, and a GH3 beta-xylosidase from Trichoderma reesei) [Sorensen 2007]; wheat arabinoxylan + H2O -> D-xylose + ? (product: hydrolysis by an enzyme cocktail containing a 20%:20%:20%:40% mixture and a 25%:25%:25%:25% mixture, respectively, of the GH43 alpha-L-arabinofuranosidase from Humicola insolens, the GH51 alpha-L-arabinofuranosidase from M. giganteus, a GH10 endo-1,4-beta-xylanase from H. insolens, and a GH3 beta-xylosidase from Trichoderma reesei) [Sorensen 2007]; vinasse + H2O -> D-xylose + ? (by-product of ethanol fermentation; product: 7.7% release of xylose by enzyme alone, combination of enzyme and the multicomponent enzyme product Ultraflo L results in 40.8% relaese of xylose) [Rasmussen 2006]; xylobiose + H2O -> 2 beta-D-xylose (product: hydrolysis via retention of anomeric configuration) [Rasmussen 2006]; xylohexaose + H2O -> beta-D-xylose [Rasmussen 2006]; xylopentaose + H2O -> beta-D-xylose [Rasmussen 2006]; xylotetraose + H2O -> xylotriose + beta-D-xylose [Rasmussen 2006]; xylotriose + 2 H2O -> 3 D-xylose [Rasmussen 2006]; arabinoxylan + H2O -> ? [Semenova 2009]; glucuronoxylan + H2O -> ? [Semenova 2009]
Substrates and products in Trichoderma reesei: no substrate: xyloglucan [Semenova 2009]; the beta-xylosidase exhibits synergism with endoxylanase upon hydrolysis of glucuronoxylan as well as with alpha-L-arabinofuranosidase and endoxylanase upon hydrolysis of arabinoxylan. Addition of beta-xylosidases increases efficiency of hydrolysis of plant raw materials with high hemicellulose content such as maize cobs by the enzymic preparation Celloviridine G20x depleted of its own beta-xylosidase [Semenova 2009]; xylobiose + H2O -> 2 D-xylose [Semenova 2009]; xylotetraose + 3 H2O -> 4 D-xylose [Semenova 2009]; xylotriose + H2O -> 3 D-xylose [Semenova 2009]
Inhibitors (-) in Trichoderma reesei: beta-D-xylose (25% competitive inhibition at 50 mM) [Poutanen 1988]; D-glucono-1,5-lactone (competitive) [Gomez 2001]; D-xylose (competitive) [Gomez 2001]; p-nitrophenol (noncompetitive) [Gomez 2001]; 4-nitrophenyl-beta-D-xylopyranoside [Semenova 2009]; xylose (competitive) [Semenova 2009]
Ki in Trichoderma reesei: 46.6 mM for p-nitrophenol (pH 4.0, 55°C) [Gomez 2001]; 1.4 mM for 4-nitrophenyl-beta-D-xylopyranoside (pH 5.0, 40°C) [Semenova 2009]
KM in Trichoderma reesei: 0.87 mM for 4-methylumbelliferyl-beta-D-xylopyranoside (pH 4.0, 55°C) [Gomez 2001]; 2.37 mM for xylobiose (pH 4.0, 55°C) [Gomez 2001]; 3.11 mM for p-nitrophenyl-beta-D-xylopyranoside (pH 4.0, 55°C) [Gomez 2001]; 0.08 mM for xylohexaose (pH 4.0, 40°C) [Rasmussen 2006]; 0.1 mM for xylopentaose (pH 4.0, 40°C) [Rasmussen 2006]; 0.16 mM for xylotetraose (pH 4.0, 40°C) [Rasmussen 2006]; 0.2 mM for xylotriose (pH 4.0, 40°C) [Rasmussen 2006]; 0.4 mM for xylobiose (pH 4.0, 40°C) [Rasmussen 2006]; 0.8 mM for 4-nitrophenyl-beta-D-xylopyranoside (pH 4.0, 40°C) [Rasmussen 2006]; 7.2 mM for xylobiose (pH 5.0, 40°C) [Semenova 2009]; 7.2 mM for xylotriose (pH 5.0, 40°C) [Semenova 2009]; 7.2 mM for xylotetraose (pH 5.0, 40°C) [Semenova 2009]; 12 mM for 4-nitrophenyl-beta-D-xylopyranoside (pH 5.0, 40°C) [Semenova 2009]
kcat in Trichoderma reesei: 0.002 s-1 for xylohexaose (pH 4.0, 40°C) [Rasmussen 2006]; 0.0027 s-1 for xylotetraose (pH 4.0, 40°C) [Rasmussen 2006]; 0.0029 s-1 for xylotriose (pH 4.0, 40°C) [Rasmussen 2006]; 0.003 s-1 for xylopentaose (pH 4.0, 40°C) [Rasmussen 2006]; 0.0044 s-1 for xylobiose (pH 4.0, 40°C) [Rasmussen 2006]; 0.0147 s-1 for 4-nitrophenyl-beta-D-xylopyranoside (pH 4.0, 40°C) [Rasmussen 2006]
Specific activity in Trichoderma reesei: 1304 µmol/min/mg (pH 4.0, 60°C) [Rasmussen 2006]; 0.1 µmol/min/mg (substrate 4-nitrophenyl-alpha-L-arabinofuranoside, pH 5.0, 40°C) [Semenova 2009]; 0.9 µmol/min/mg (substrate arabinoxylan, pH 5.0, 40°C) [Semenova 2009]; 14.2 µmol/min/mg (substrate glucuronoxylan, pH 5.0, 40°C) [Semenova 2009]; 16 µmol/min/mg (substrate 4-nitrophenyl-beta-D-xylopyranoside, pH 5.0, 40°C) [Semenova 2009]; 25 µmol/min/mg (substrate xylobiose, pH 5.0, 40°C) [Semenova 2009]
Function in Trichoderma reesei: physiological function (the beta-xylosidase exhibits synergism with endoxylanase upon hydrolysis of glucuronoxylan as well as with alpha-L-arabinofuranosidase and endoxylanase upon hydrolysis of arabinoxylan. Addition of beta-xylosidases increases efficiency of hydrolysis of plant raw materials with high hemicellulose content such as maize cobs by the enzymic preparation Celloviridine G20x depleted of its own beta-xylosidase) [Semenova 2009]
Localisation in Trichoderma reesei: extracellular [Poutanen 1988, Lappalainen 1986]
Source tissue in Trichoderma reesei: cell culture [Poutanen 1988, Lappalainen 1986]
Post-translational modification in Trichoderma reesei: glycoprotein (7.5% carbohydrate moiety) [Poutanen 1988]; glycoprotein [Golubev 2000]
Subunits in Trichoderma reesei: monomer (1 * 100000, SDS-PAGE) [Poutanen 1988]; monomer (1 * 95000, SDS-PAGE) [Golubev 2000]; monomer (small-angle X-ray scattering and circular dichroism spectroscopy, structure analysis, overview) [Rojas 2005]
Molecular weight in Trichoderma reesei: 100000 Da (SDS-PAGE) [Poutanen 1988]; 90000 Da (SDS-PAGE) [Lappalainen 1986]; 95000 Da (gel filtration) [Golubev 2000]
pH optimum in Trichoderma reesei: 4 [Poutanen 1988]; 3-3.5 [Rasmussen 2006]; 3.5 [Semenova 2009]
pH range in Trichoderma reesei: 5.5 (50% residual activity) [Rasmussen 2006]
Temperature optimum in Trichoderma reesei: 60 °C [Poutanen 1988, Rasmussen 2006, Semenova 2009]
pH stability in Trichoderma reesei: 3-6 (stable for 24 h at 45°C) [Poutanen 1988]; 6 (50% activity) [Poutanen 1988]
Thermal stability in Trichoderma reesei: 55 °C (stable up to) [Poutanen 1988]; 60 °C (stable up to) [Rasmussen 2006]; 70 °C (30 min, complete inactivation) [Rasmussen 2006]; 50 °C (3 h, no loss of activity) [Semenova 2009]; 60 °C (3 h, 52% residual activity) [Semenova 2009]
Crystal structure in Trichoderma reesei: homology modeling of structure [Rasmussen 2006]
Cloning in Trichoderma reesei: expression in Aspergillus oryzae [Rasmussen 2006]
Purification in Trichoderma reesei: to homogeneity by 2step chromatography [Poutanen 1988]; partial [Lappalainen 1986]; native enzyme [Rojas 2005]
Application in Trichoderma reesei: degradation (hydrolysis of water-soluble and water-insoluble arabinoxylan and whole vinasse by an enzyme cocktail containing a 20%:20%:20%:40% mixture and a 25%:25%:25%:25% mixture, respectively, of the GH43 alpha-L-arabinofuranosidase from Humicola insolens, the GH51 alpha-L-arabinofuranosidase from M. giganteus, a GH10 endo-1,4-beta-xylanase from H. insolens, and a GH3 beta-xylosidase from Trichoderma reesei. The optimal dosages of the minimal enzyme cocktails are 0.4, 0.3, and 0.2 g enzyme protein per kilogram of substrate dry matter for the water-soluble wheat arabinoxylan, the water-insoluble wheat arabinoxylan, and the vinasse, respectively) [Sorensen 2007]
Names used in Trichoderma reesei: beta-xylosidase [Rojas 2005]; the enzyme belongs to the glycosyl hydrolase family 3, GH3, cf. EC 3.2.1.55, alpha-L-arabinofuranosidase [Rojas 2005]; betaXTR [Rasmussen 2006]

Protein in Geobacillus stearothermophilus: studied in [Nanmori 1990]; xynB (Q9ZFM2) (T-6) [Czjzek 2004a]; T-6 [Bravman 2001]; xynB2 (Q09LZ0) (i.e. Bacillus stearothermophilus, strain T-6) [Czjzek 2004b]; xynB3 (Q09LX0) (i.e. Bacillus stearothermophilus, strain T-6, gene xynB3) [Bruex 2005, Shallom 2005]; isoform XynB3 [Bruex 2006]; xynB2 (Q09LZ0) [Ben-David 2007]
Reaction and mechanism in Geobacillus stearothermophilus: (Xylbeta(1-4))x + H2O = beta-D-xylopyranose + (Xylbeta(1-4))x-1 (Glu160 is the acid-base catalyst, kinetics) [Bravman 2001]; (Xylbeta(1-4))x + H2O = beta-D-xylopyranose + (Xylbeta(1-4))x-1 (catalytic residues D15, D128, and E187 are essential for activity, reaction mechanism) [Shallom 2005]
Natural substrates and products in Geobacillus stearothermophilus: xylan + H2O -> beta-D-xylose + ? (complete degration of xylan requires synergistic action of two types of enzyme, endo-1,4-xylanase to form xylooligosaccharides and beta-D-xylosidase, which hydrolyses xylooligosaccharides to xylose) [Nanmori 1990]; xylo-oligosaccharides + H2O -> beta-D-xylose + ? (derived from xylan) [Nanmori 1990]
Substrates and products in Geobacillus stearothermophilus: p-nitrophenyl beta-D-xyloside + H2O -> p-nitrophenol + beta-D-xylose [Nanmori 1990]; 2,5-dinitrophenyl-beta-D-xylopyranoside + H2O -> 2,5-dinitrophenol + D-xylopyranose [Bravman 2001]; 2-nitrophenyl beta-D-xylopyranoside + H2O -> 2-nitrophenol + beta-D-xylopyranose [Bravman 2001]; 3,4-dinitrophenyl beta-D-xylopyranoside + H2O -> 3,4-dinitrophenol + beta-D-xylopyranose [Bravman 2001, Shallom 2005]; 4-nitrophenyl beta-D-xylopyranoside + H2O -> 4-nitrophenol + beta-D-xylopyranose [Bravman 2001]; 2,5-dinitrophenyl-beta-D-xylopyranoside + H2O -> 2,5-dinitrophenol + beta-D-xylose [Shallom 2005]; 3,5-dinitrophenyl beta-D-xylopyranoside + H2O -> 3,5-dinitrophenol + beta-D-xylose [Shallom 2005]; 4-bromophenyl-beta-D-xylopyranoside + H2O -> 4-bromophenol + beta-D-xylose (low activity of mutant E178G, no activity of the wild-type enzyme) [Shallom 2005]; 4-methylumbelliferyl-beta-D-xylopyranoside + H2O -> 4-methylumbelliferol + beta-D-xylose [Shallom 2005]; 4-nitrophenyl beta-D-xylopyranoside + H2O -> 4-nitrophenol + beta-D-xylose [Shallom 2005]; substrate specificity of wild-type enzyme and mutant E178G, the mutant enzyme shows residual activity with 2-naphthyl-beta-D-xylopyranoside, 3,4-dimethylphenyl-beta-D-xylopyranoside, and 3-nitrophenyl-beta-D-xylopyranoside, while the wild-type enzyme is inactive with these substrates, overview [Shallom 2005]; xylobiose + H2O -> 2 beta-D-xylose [Bruex 2006]
Metals and ions in Geobacillus stearothermophilus: the enzyme is not affected by 1 mM of Fe3+, Ca2+, Co2+, Mg2+, Ba2+, Ni2+, K+, Zn2+, Cu2+, or EDTA [Shallom 2005]
Inhibitors (-) in Geobacillus stearothermophilus: Ag+ (97% inhibition at 1 mM) [Shallom 2005]; Hg2+ (complete inhibition at 1 mM, 93% inhibition at 0.1 mM) [Shallom 2005]
KM in Geobacillus stearothermophilus: 1.2 mM for p-nitrophenyl beta-D-xyloside [Nanmori 1990]; 0.016 mM for 2,5-dinitrophenyl-beta-D-xylopyranoside (mutant E160A, pH 7.0, 40°C) [Bravman 2001]; 0.025 mM for 3,4-dinitrophenyl-beta-D-xylopyranoside (mutant E160A, pH 7.0, 40°C) [Bravman 2001]; 0.18 mM for 2-nitrophenyl-beta-D-xylopyranoside (mutant E160A, pH 7.0, 40°C) [Bravman 2001]; 0.27 mM for 4-nitrophenyl-beta-D-xylopyranoside (mutant E160A, pH 7.0, 40°C) [Bravman 2001]; 0.8 mM for 3,4-dinitrophenyl-beta-D-xylopyranoside (wild type, pH 7.0, 40°C) [Bravman 2001]; 0.95 mM for 2,5-dinitrophenyl-beta-D-xylopyranoside (wild type, pH 7.0, 40°C) [Bravman 2001]; 5.2 mM for 4-nitrophenyl-beta-D-xylopyranoside (wild type, pH 7.0, 40°C) [Bravman 2001]; 7.1 mM for 2-nitrophenyl-beta-D-xylopyranoside (wild type, pH 7.0, 40°C) [Bravman 2001]; steady-state kinetics, recombinant wild-type and mutant enzymes [Shallom 2005]
kcat in Geobacillus stearothermophilus: 0.014 s-1 for 4-nitrophenyl-beta-D-xylopyranoside (pH 7.0, 40°C, recombinant mutant E178G) [Shallom 2005]; 1.8 s-1 for 3,4-dinitrophenyl-beta-D-xylopyranoside (pH 7.0, 40°C, recombinant mutant E178G) [Shallom 2005]; 20 s-1 for 4-methylumbelliferyl-beta-D-xylopyranoside (pH 7.0, 40°C, recombinant wild-type enzyme) [Shallom 2005]; 25 s-1 for 2,5-dinitrophenyl-beta-D-xylopyranoside (pH 7.0, 40°C, recombinant wild-type enzyme) [Shallom 2005]; 30 s-1 for 2,5-dinitrophenyl-beta-D-xylopyranoside (pH 7.0, 40°C, recombinant mutant E178G) [Shallom 2005]; 57 s-1 for 4-nitrophenyl-beta-D-xylopyranoside (pH 7.0, 40°C, recombinant wild-type enzyme) [Shallom 2005]; 77 s-1 for 3,4-dinitrophenyl-beta-D-xylopyranoside (pH 7.0, 40°C, recombinant wild-type enzyme) [Shallom 2005]
Specific activity in Geobacillus stearothermophilus: 34.2 µmol/min/mg [Nanmori 1990]
Localisation in Geobacillus stearothermophilus: extracellular [Nanmori 1990]
Source tissue in Geobacillus stearothermophilus: cell culture [Nanmori 1990]
Variants in Geobacillus stearothermophilus: E160A (E160 is the acid-base catalyst) [Bravman 2001]; D128G (site-directed mutagenesis, the mutant shows highly reduced activity compared to the wild-type enzyme, nearly inactive mutant) [Shallom 2005]; D15G (site-directed mutagenesis, the mutant shows highly reduced activity compared to the wild-type enzyme, nearly inactive mutant) [Shallom 2005]; E178G (site-directed mutagenesis, the mutant shows an altered substrate specificity and highly reduced activity compared to the wild-type enzyme) [Shallom 2005]; E335G (nucleophile-deficient mutant enzyme can function as an efficient glycosynthase, using alpha-D-xylopyranosyl fluoride as a donor and various aryl sugars as acceptors. The mutant enzyme can also catalyze the self-condensation reaction of alpha-D-xylopyranosyl fluoride, providing mainly alpha-D-xylobiosyl fluoride) [Ben-David 2007]
Subunits in Geobacillus stearothermophilus: dimer (2 * 75000, SDS-PAGE) [Nanmori 1990]; tetramer (4 * 58000, deduced from gene sequence, crystallization data) [Czjzek 2004a]; dimer (2 * 79894, sequence calculation and crystal structure) [Czjzek 2004b]; trimer (in solution) [Shallom 2005]
Molecular weight in Geobacillus stearothermophilus: 75000 Da (2 * 75000, SDS-PAGE) [Nanmori 1990]; 150000 Da (gel filtration, SDS-PAGE) [Nanmori 1990]; 58000 Da (4 * 58000, deduced from gene sequence, crystallization data) [Czjzek 2004a]; 79894 Da (2 * 79894, sequence calculation and crystal structure) [Czjzek 2004b]; 180000 Da (gel filtration) [Shallom 2005]
pH optimum in Geobacillus stearothermophilus: 6 [Nanmori 1990]; 5 [Shallom 2005]
pH range in Geobacillus stearothermophilus: pH profiles, wild-type and mutant enzymes, overview [Shallom 2005]
Temperature optimum in Geobacillus stearothermophilus: 70 °C [Nanmori 1990]; 65 °C [Shallom 2005]
Temperature range in Geobacillus stearothermophilus: temperature profile and thermal stability [Shallom 2005]
pH stability in Geobacillus stearothermophilus: 6-8 (stable within) [Nanmori 1990]
Thermal stability in Geobacillus stearothermophilus: 60 °C (stable for 1 h) [Nanmori 1990]; temperature profile and thermal stability [Shallom 2005]; 60 °C (fully stable up to) [Shallom 2005]; 75 °C (inactivation) [Shallom 2005]
Crystal structure in Geobacillus stearothermophilus: native enzyme and selenomethionyl derivative [Czjzek 2004a]; purified recombinant enzyme, hanging drop vapour diffusion method, 0.002 ml protein solution containing 5 mg/ml protein in 50 mM Tris-HCl, pH 7.0, 100 mM NaCl, and 0.02% NaN3, is mixed with 0.002 ml well solution containing 2.3-2.4 M ammonium sulfate, and 40-60 mM sodium citrate at pH 5.5, a few weeks, X-ray diffraction structure determination and analysis at 2.0 A resolution [Czjzek 2004b]; purified recombinant wild-type and mutant D15G, D128G, and E178G XynB3s, 22-30 mg/ml protein, 0.005 ml protein solution is mixed with 0.005 ml reservoir solution and 0.001 ml detergent solution, equilibration to 0.5 ml with reservoir solution, X-ray diffraction structure determination and preliminary analysis at 2.2-2.5 A resolution [Bruex 2005]; in complex with substrate xylobiose. The xylose moiety at the K1 subsite is held by a large number of hydrogen bonds, whereas only one hydroxyl of the xylose unit at the C1 subsite can create hydrogen bonds with the enzyme. The general base, Asp15, is located on the alpha-side of the K1 xylose sugar ring, 5.2 A from the anomeric carbon. This location enables it to activate a water molecule for a single displacement attack on the anomeric carbon, resulting in inversion of the anomeric configuration. Glu187, the general acid, is 2.4 A from the glycosidic oxygen atom and can protonate the leaving aglycon. The third catalytic carboxylic acid, Asp128, is 4 A from the general acid, modulating its pKa and keeping it in the correct orientation relative to the substrate [Bruex 2006]
Cloning in Geobacillus stearothermophilus: gene xynB2, overexpression of the soluble enzyme in Escherichia coli strain BL21(DE3) [Czjzek 2004b]; gene xynB3, expression of soluble wild-type and mutant D15G, D128G, and E178G enzymes in Escherichia coli strain BL21(DE3) [Bruex 2005]; gene xynB3, expression of soluble wild-type and mutant enzymes in Escherichia coli strain BL21(DE3) [Shallom 2005]
Purification in Geobacillus stearothermophilus: to homogeneity by 4step chromatography [Nanmori 1990]; recombinant enzyme, expressed in Escherichia coli [Bravman 2001]; recombinant enzyme from Escherichia coli strain BL21(DE3) to near homogeneity [Czjzek 2004b]; recombinant soluble wild-type and mutant D15G, D128G, and E178G enzymes from Escherichia coli strain BL21(DE3) by heat treatment and gel filtration [Bruex 2005]; recombinant soluble wild-type, 2.6fold to over 95% purity, and mutant enzymes from Escherichia coli strain BL21(DE3) by heat treatment and gel filtration [Shallom 2005]
Application in Geobacillus stearothermophilus: synthesis (formation of xylooligosaccharides from alpha-D-xylopyranosyl fluoride in a conjugated reaction between beta-xylosidase E335G mutant enzyme and endo-1,4-beta-xylanase E265G mutant enzyme) [Ben-David 2007]
Names used in Geobacillus stearothermophilus: beta-D-xylosidase [Czjzek 2004b, Bruex 2005, Shallom 2005]; the enzyme belongs to the glycoside hydrolase family 52 [Czjzek 2004b]; XynB2 [Czjzek 2004b, Ben-David 2007]; the enzyme belongs to the glycosyl hydrolase family 43, GH43 [Bruex 2005, Shallom 2005]; XynB3 [Bruex 2005, Shallom 2005]

References:
[Lee 1993] Lee, Y.E.; Zeikus, J.G. Genetic organization, sequence and biochemical characterzation of recombinant beta-xylosidase from Thermoanaerobacterium saccharolyticumm strain B6A-RI (1993), J. Gen. Microbiol., 139, 1235-1243.
[Nanmori 1990] Nanmori, T.; Watanabe, T.; Shinke, R.; Kohno, A.; Kawamura, Y. Purification and properties of thermostable xylanase and beta-xylosidase produced by a newly isolated Bacillus stearothermophilus strain (1990), J. Bacteriol., 172, 6669-6672.
[Poutanen 1988] Poutanen, K.; Puls, J. Characteristics of Trichoderma reesei beta-xylosidase and its use in the hydrolysis of solubilized xylans (1988), Appl. Microbiol. Biotechnol., 28, 425-432.
[Lappalainen 1986] Lappalainen, A. Purification and characterization of xylanolytic enzymes from Trichoderma reesei (1986), Biotechnol. Appl. Biochem., 8, 437-448.
[Golubev 2000] Golubev, A.M.; Brandao Neto, J.R.; Eneyskaya, E.V.; Kulminskaya, A.V.; Kerzhner, M.A.; Neustroev, K.N.; Polikarpov, I. Purification, crystallization and preliminary X-ray study of beta-xylosidase from Trichoderma reesei (2000), Acta Crystallogr. Sect. D, 56, 1058-1060.
[Czjzek 2004a] Czjzek, M.; Bravman, T.; Henrissat, B.; Shoham, Y. Crystallization and preliminary x-ray analysis of family 39 beta-D-xylosidase from Geobacillus stearothermophilus T-6 (2004), Acta Crystallogr. Sect. D, D60, 583-585.
[Vocadlo 2002a] Vocadlo, D.J.; Wicki, J.; Rupitz, K.; Withers, S.G. Mechanism of Thermoanaerobacterium saccharolyticum beta-xylosidase: kinetic studies (2002), Biochemistry, 41, 9727-9735.
[Vocadlo 2002b] Vocadlo, D.J.; Wicki, J.; Rupitz, K.; Withers, S.G. A case for reverse protonation: identification of Glu160 as an acid/base catalyst in Thermoanaerobacterium saccharolyticum beta-xylosidase and detailed kinetic analysis of a site-directed mutant (2002), Biochemistry, 41, 9736-9746.
[Gomez 2001] Gomez, M.; Isorna, P.; Rojo, M.; Estrada, P. Chemical mechanism of beta-xylosidase from Trichoderma reesei QM 9414: pH-dependence of kinetic parameters (2001), Biochimie, 83, 961-967.
[Bravman 2001] Bravman, T.; Mechaly, A.; Shulami, S.; Belakhov, V.; Baasov, T.; Shoham, G.; Shoham, Y. Glutamic acid 160 is the acid-base catalyst of beta-xylosidase from Bacillus stearothermophilus T-6: a family 39 glycoside hydrolase (2001), FEBS Lett., 495, 115-119.
[Yang 2004] Yang, J.K.; Yoon, H.J.; Ahn, H.J.; Lee, B.I.; Pedelacq, J.D.; Liong, E.C.; Berendzen, J.; Laivenieks, M.; Vieille, C.; Zeikus, G.J.; Vocadlo, D.J.; Withers, S.G.; Suh, S.W. Crystal structure of beta-D-xylosidase from Thermoanaerobacterium saccharolyticum, a family 39 glycoside hydrolase (2004), J. Mol. Biol., 335, 155-165.
[Czjzek 2004b] Czjzek, M.; Bravman, T.; Henrissat, B.; Shoham, Y. Crystallization and preliminary crystallographic analysis of a thermostable family 52 beta-D-xylosidase from Geobacillus stearothermophilus T-6 (2004), Acta Crystallogr. Sect. D, D60, 1461-1463.
[Bruex 2005] Bruex, C.; Niefind, K.; Ben-David, A.; Leon, M.; Shoham, G.; Shoham, Y.; Schomburg, D. Crystallization and preliminary crystallographic analysis of a family 43 beta-D-xylosidase from Geobacillus stearothermophilus T-6 (2005), Acta Crystallogr. Sect. F, F61, 1054-1057.
[Rojas 2005] Rojas, A.L.; Fischer, H.; Eneiskaya, E.V.; Kulminskaya, A.A.; Shabalin, K.A.; Neustroev, K.N.; Craievich, A.F.; Golubev, A.M.; Polikarpov, I. Structural insights into the beta-xylosidase from Trichoderma reesei obtained by synchrotron small-angle X-ray scattering and circular dichroism spectroscopy (2005), Biochemistry, 44, 15578-15584.
[Shallom 2005] Shallom, D.; Leon, M.; Bravman, T.; Ben-David, A.; Zaide, G.; Belakhov, V.; Shoham, G.; Schomburg, D.; Baasov, T.; Shoham, Y. Biochemical characterization and identification of the catalytic residues of a family 43 beta-D-xylosidase from Geobacillus stearothermophilus T-6 (2005), Biochemistry, 44, 387-397.
[Sorensen 2007] Sorensen, H.R.; Pedersen, S.; Jorgensen, C.T.; Meyer, A.S. Enzymatic hydrolysis of wheat arabinoxylan by a recombinant "minimal" enzyme cocktail containing beta-xylosidase and novel endo-1,4-beta-xylanase and alpha-L-arabinofuranosidase activities (2007), Biotechnol. Prog., 23, 100-107.
[Rasmussen 2006] Rasmussen, L.E.; Sorensen, H.R.; Vind, J.; Vikso-Nielsen, A. Mode of action and properties of the beta-xylosidases from Talaromyces emersonii and Trichoderma reesei (2006), Biotechnol. Bioeng., 94, 869-876.
[Bruex 2006] Bruex, C.; Ben-David, A.; Shallom-Shezifi, D.; Leon, M.; Niefind, K.; Shoham, G.; Shoham, Y.; Schomburg, D. The structure of an inverting GH43 beta-xylosidase from Geobacillus stearothermophilus with its substrate reveals the role of the three catalytic residues (2006), J. Mol. Biol., 359, 97-109.
[Semenova 2009] Semenova, M.V.; Drachevskaya, M.I.; Sinitsyna, O.A.; Gusakov, A.V.; Sinitsyn, A.P. Isolation and properties of extracellular beta-xylosidases from fungi Aspergillus japonicus and Trichoderma reesei (2009), Biochemistry, 74, 1002-1008.
[Shao 2011] Shao, W.; Xue, Y.; Wu, A.; Kataeva, I.; Pei, J.; Wu, H.; Wiegel, J. Characterization of a novel beta-xylosidase, XylC, from Thermoanaerobacterium saccharolyticum JW/SL-YS485 (2011), Appl. Environ. Microbiol., 77, 719-726.
[Ben-David 2007] Ben-David, A.; Bravman, T.; Balazs, Y.S.; Czjzek, M.; Schomburg, D.; Shoham, G.; Shoham, Y. Glycosynthase activity of Geobacillus stearothermophilus GH52 beta-xylosidase: efficient synthesis of xylooligosaccharides from alpha-D-xylopyranosyl fluoride through a conjugated reaction (2007), Chembiochem, 8, 2145-2151.